A KEGG ortholog group

## Functional classification
KEGG Orthology (KO) > Brite Hierarchies > Protein families: signaling and cellular processes > Domain-containing proteins not elsewhere classified
Domain-containing proteins not elsewhere classified > Other domain-containing proteins > WW domain-containing proteins

Name of this ortholog: WW domain-binding protein 1
KEGG ortholog K24775
Symbol: WBP1

## Genes in model organisms
Homo sapiens (human): WBP1, WBP1L
Mus musculus (house mouse): Wbp1, Wbp1l
Rattus norvegicus (rat): Wbp1, Wbp1l
Danio rerio (zebrafish): wbp1, wbp1lb, wbp1la

## References
Chen HI et al. Characterization of the WW domain of human yes-associated protein and its polyproline-containing ligands. J Biol Chem 272:17070-7 (1997) PMID:9202023
